AMP biosynthesis via de novo pathway in Mannheimia succiniciproducens (strain KCTC 0769BP / MBEL55E)

Class: Purine metabolism

Sub-pathway: AMP from IMP
Step 1 of 2: Adenylosuccinate synthetase, gene purA (MS1621), UniProt Q65S32, EC 6.3.4.4
  IMP + L-aspartate + GTP = N(6)-(1,2-dicarboxyethyl)-AMP + GDP + phosphate + 2 H(+) [RHEA:15753]
  Cofactors: Mg(2+)
  Location: Cytoplasm
  Evidence for the pathway: by sequence model
